Biofilm formation - Vibrio cholerae
KEGG reference pathway map05111
Class: Cellular Processes > Cellular community - prokaryotes

Surface colonization and subsequent biofilm formation and development provide numerous advantages to microorganisms. On the other hand, biofilm formation is an energetically costly process and therefore must be tightly regulated and plastic, enabling biofilm bacteria to be responsive to the various environmental cues. The quorum sensing (QS) pathway of Vibrio cholerae activates the expression of VpsR, VpsT and AphA (the main activators of biofilm formation) at low cell density and HapR (the main repressor) at high cell density. At low cell density, biofilm genes, including Vibrio polysaccharide (VPS) biosynthesis genes and the major extracellular matrix genes RbmA, RbmC, and Bap1, are expressed. The QS pathway also leads to induction of virulence factors such as toxin coregulated pilus (TCP) and cholera toxin (CTX), essential for colonization of the host and enterotoxicity, respectively. The VarS/VarA signaling system responds to an unknown environmental cue and represses biofilm production by process which involves the regulatory sRNAs CsrB, CsrC and CsrD and the RNA-binding protein CsrA, interfering with LuxO of the QS pathway. The second messenger cAMP acts as a repressor of biofilm formation. cAMP is generated by adenylate cyclase CyaA, and in complex with cAMP receptor protein (CRP), this nucleotide has been shown to upregulate HapR production through the positive regulation of the CAI-I synthase CqsA and the negative regulation of Fis. The second messenger c-di-GMP is a key signalling molecule controlling motility and biofilm matrix production. High cellular levels of c-di-GMP promote enhanced transcription of genes involved in biofilm formation, possibly by promoting VpsT-mediated transcriptional activation of vps genes.

[Interactions and regulation]
  flrA induces expression of flrB, flrC and fliA.
  flrB activates flrC by phosphorylation.
  rpoN inhibits rpoS.
  rpoN induces expression of qrr.
  rpoS represses expression of luxO.
  rpoS induces expression of hapR.
  luxO induces expression of qrr.
  qrr induces expression of aphA.
  qrr represses expression of hapR.
  aphA induces expression of tcpP, tcpH and vpsT.
  vpsT induces expression of vpsU group (vpsU, wecB, wecC, cysE, vpsD, vpsE, vpsF, paaK, vpsI, vpsJ, vpsK, wcaJ, vpsM, vpsN, exoP, vpsP, vpsQ) and rbmA.
  hapR represses expression of aphA and vpsT.
  hapR induces expression of hap.
  barA activates uvrY by phosphorylation.
  uvrY induces expression of csrB.
  csrB inhibits csrA.
  csrA indirectly activates luxO.
  aphB induces expression of tcpP and tcpH.
  The complex of tcpH + tcpP induces expression of tcpN.
  tcpN induces expression of tcpA group (tcpA, tcpB, tcpC, tcpD, tcpE, tcpF, tcpI, tcpQ, tcpR, tcpS, tcpT), acfA, acfB, acfC, acfD, ctxA and ctxB.
  tcpN represses expression of mshA, mshB, mshC and mshD.
  The complex of toxR + toxS induces expression of tcpN and ompU.
  The complex of toxR + toxS represses expression of ompT.
  The complex of luxP + luxQ activates luxU by phosphorylation.
  luxU activates luxO by phosphorylation.
  luxS is linked to luxQ via AI-2.
  hfq activates qrr.
  crr/ptsG activates cyaA.
  cyaA is linked to crp via 3',5'-Cyclic AMP.
  crp indirectly activates cqsA.
  crp indirectly inhibits fis and vpsR.
  crp represses expression of tcpP and tcpH.
  fis induces expression of qrr.
  vpsR induces expression of aphA, vpsU group, gspC group (gspC, gspD, gspE, gspF, gspG, gspH, gspI, gspJ, gspK, gspL, gspM, gspN), vpsT, rbmC, rbmA and bap1.
  cqsA is linked to cqsS via CAI-1.
  cqsS activates luxU by phosphorylation.
  3',5'-Cyclic diGMP activates vpsT and mshE.
  mshE activates mshA, mshB, mshC and mshD.

[Orthologs on the map]
  serine O-acetyltransferase (cysE, K00640) [EC 2.3.1.30]: E. coli cysE
  UDP-N-acetylglucosamine 2-epimerase (non-hydrolysing) (wecB, K01791) [EC 5.1.3.14]: E. coli wecB
  phenylacetate-CoA ligase (paaK, K01912) [EC 6.2.1.30]: E. coli paaK
  RNA polymerase sigma factor FliA (fliA, whiG, K02405): E. coli fliA
  general secretion pathway protein C (gspC, K02452): E. coli yghF, gspC
  general secretion pathway protein D (gspD, K02453): E. coli gspD
  general secretion pathway protein E (gspE, K02454) [EC 7.4.2.8]: E. coli gspE
  general secretion pathway protein F (gspF, K02455): E. coli gspF
  general secretion pathway protein G (gspG, K02456): E. coli gspG
  general secretion pathway protein H (gspH, K02457): E. coli gspH
  general secretion pathway protein I (gspI, K02458): E. coli gspI
  general secretion pathway protein J (gspJ, K02459): E. coli gspJ
  general secretion pathway protein K (gspK, K02460): E. coli gspK
  general secretion pathway protein L (gspL, K02461): E. coli yghE, gspL
  general secretion pathway protein M (gspM, K02462): E. coli yghD, gspM
  general secretion pathway protein N (gspN, K02463)
  UDP-N-acetyl-D-mannosaminuronic acid dehydrogenase (wecC, K02472) [EC 1.1.1.336]: E. coli wecC
  sugar PTS system EIIA component (crr, K02777) [EC 2.7.1.-]: E. coli crr
  glucose PTS system EIICB or EIICBA component (ptsG, K02779) [EC 2.7.1.199]: E. coli ptsG
  RNA polymerase nonessential primary-like sigma factor (rpoS, K03087): E. coli rpoS
  RNA polymerase sigma-54 factor (rpoN, K03092): E. coli rpoN
  Fis family transcriptional regulator, factor for inversion stimulation protein (fis, K03557): E. coli fis
  carbon storage regulator (csrA, K03563): E. coli csrA
  undecaprenyl-phosphate glucose phosphotransferase (wcaJ, K03606) [EC 2.7.8.31]: E. coli wcaJ
  host factor-I protein (hfq, K03666): E. coli hfq
  adenylate cyclase, class 1 (cyaA, K05851) [EC 4.6.1.1]: E. coli cyaA
  S-ribosylhomocysteine lyase (luxS, K07173) [EC 4.4.1.21]: E. coli luxS
  c-di-GMP phosphodiesterase (cdgJ, K07181) [EC 3.1.4.52]
  two-component system, NarL family, sensor histidine kinase BarA (barA, gacS, K07678) [EC 2.7.13.3]: E. coli barA
  two-component system, NarL family, invasion response regulator UvrY (uvrY, gacA, K07689): E. coli uvrY
  vibriolysin (hap, nprV, K08604) [EC 3.4.24.25]
  outer membrane protein OmpU (ompU, K08720)
  two-component system, autoinducer 2 sensor kinase/phosphatase LuxQ (luxQ, K10909) [EC 2.7.13.3, 3.1.3.-]
  autoinducer 2-binding periplasmic protein LuxP (luxP, K10910)
  two-component system, phosphorelay protein LuxU (luxU, K10911)
  two-component system, repressor protein LuxO (luxO, K10912)
  TetR/AcrR family transcriptional regulator, hemagglutinin/protease regulatory protein (hapR, luxR, K10913)
  CRP/FNR family transcriptional regulator, cyclic AMP receptor protein (crp, K10914): E. coli crp
  CAI-1 autoinducer synthase (cqsA, K10915) [EC 2.3.-.-]
  two-component system, CAI-1 autoinducer sensor kinase/phosphatase CqsS (cqsS, K10916) [EC 2.7.13.3, 3.1.3.-]
  PadR family transcriptional regulator, regulatory protein AphA (aphA, K10917)
  LysR family transcriptional regulator, transcriptional activator AphB (aphB, K10918)
  toxin coregulated pilus biosynthesis protein H (tcpH, K10919)
  toxin coregulated pilus biosynthesis protein P (tcpP, K10920)
  cholera toxin transcriptional activator (toxR, K10921)
  transmembrane regulatory protein ToxS (toxS, K10922)
  AraC family transcriptional regulator, TCP pilus virulence regulatory protein (tcpN, toxT, K10923)
  MSHA pilin protein MshA (mshA, K10924)
  MSHA pilin protein MshB (mshB, K10925)
  MSHA pilin protein MshC (mshC, K10926)
  MSHA pilin protein MshD (mshD, K10927)
  cholera enterotoxin subunit A (ctxA, K10928) [EC 2.4.2.36]
  cholera enterotoxin subunit B (ctxB, K10929)
  toxin coregulated pilin (tcpA, K10930)
  toxin coregulated pilus biosynthesis protein B (tcpB, K10931)
  toxin coregulated pilus biosynthesis outer membrane protein C (tcpC, K10932)
  toxin coregulated pilus biosynthesis protein D (tcpD, K10933)
  toxin coregulated pilus biosynthesis protein E (tcpE, K10934)
  toxin coregulated pilus biosynthesis protein F (tcpF, K10935)
  accessory colonization factor AcfA (acfA, K10936)
  accessory colonization factor AcfB (acfB, K10937)
  accessory colonization factor AcfC (acfC, K10938)
  accessory colonization factor AcfD (acfD, K10939): E. coli yghJ
  outer membrane protein OmpT (ompT, K10940)
  sigma-54 dependent transcriptional regulator, flagellar regulatory protein (flrA, fleQ, K10941)
  two-component system, sensor histidine kinase FlrB (flrB, fleS, K10942) [EC 2.7.13.3]
  two-component system, response regulator FlrC (flrC, fleR, K10943)
  toxin coregulated pilus biosynthesis protein I (tcpI, K10961)
  toxin coregulated pilus biosynthesis protein Q (tcpQ, K10962)
  toxin coregulated pilus biosynthesis protein R (tcpR, K10963)
  toxin coregulated pilus biosynthesis protein S (tcpS, K10964)
  toxin coregulated pilus biosynthesis protein T (tcpT, K10965)
  MSHA biogenesis protein MshE (mshE, K12276)
  c-di-GMP phosphodiesterase (vieA, K13246) [EC 3.1.4.52]
  quorum regulatory RNA Qrr (qrr, K15851)
  polysaccharide biosynthesis transport protein (exoP, vpsO, K16554) [EC 2.7.10.3]
  small regulatory RNA CsrB (csrB, K18515): E. coli csrB
  LuxR family transcriptional regulator, positive regulator of biofilm formation (vpsT, K20918)
  sigma-54 dependent transcriptional regulator, positive regulator of biofilm formation (vpsR, cpsR, K20919)
  polysaccharide biosynthesis protein VpsM (vpsM, K20920)
  polysaccharide biosynthesis protein VpsD (vpsD, epsF, K20921)
  polysaccharide biosynthesis protein VpsI (vpsI, K20922)
  tyrosine-protein phosphatase (vpsU, K20945) [EC 3.1.3.48]
  polysaccharide biosynthesis protein VpsE (vpsE, K20946)
  polysaccharide biosynthesis protein VpsF (vpsF, K20947)
  polysaccharide biosynthesis protein VpsJ (vpsJ, K20948)
  polysaccharide biosynthesis protein VpsP (vpsP, K20949)
  polysaccharide biosynthesis protein VpsQ (vpsQ, K20950)
  extracellular matrix protein (bap1, K20951)
  rugosity and biofilm structure modulator C (rbmC, K20952)
  rugosity and biofilm structure modulator A (rbmA, K20953)
  diguanylate cyclase (acgB, K20954) [EC 2.7.7.65]
  diguanylate cyclase (cdgK, K20955) [EC 2.7.7.65]
  diguanylate cyclase (cdgA, K20956) [EC 2.7.7.65]
  diguanylate cyclase (cdgH, K20957) [EC 2.7.7.65]
  diguanylate cyclase (cdgL, K20958) [EC 2.7.7.65]
  diguanylate cyclase (cdgM, K20959) [EC 2.7.7.65]
  diguanylate cyclase (K20960) [EC 2.7.7.65]
  diguanylate cyclase (vpvC, K20961) [EC 2.7.7.65]
  c-di-GMP phosphodiesterase (cdgC, K20962) [EC 3.1.4.52]
  c-di-GMP phosphodiesterase (acgA, K20963) [EC 3.1.4.52]
  c-di-GMP phosphodiesterase (cdpA, K20964) [EC 3.1.4.52]
  c-di-GMP phosphodiesterase (rocS, K20965) [EC 3.1.4.52]
  c-di-GMP phosphodiesterase (mbaA, K20966) [EC 3.1.4.52]
  polysaccharide biosynthesis/export protein VpsN (vpsN, K20988)
  polysaccharide biosynthesis protein VpsK (vpsK, K25886)

[Compounds]
  D-Glucose (C00031)
  GTP (C00044)
  D-Glucose 6-phosphate (C00092)
  3',5'-Cyclic AMP (C00575)
  AI-2 (C16421)
  3',5'-Cyclic diGMP (C16463)
  CAI-1 (C16640)
  5'-Phosphoguanylyl(3'->5')guanosine (C18076)

[Modules]
  Vibrio cholerae pathogenicity signature, toxin coregulated pilus (M00852)

[Related pathways]
  Quorum sensing (map02024)
  Flagellar assembly (map02040)
  Bacterial secretion system (map03070)
  Vibrio cholerae infection (map05110)

[References]
  Teschler JK et al. Living in the matrix: assembly and control of Vibrio cholerae biofilms. Nat Rev Microbiol 13:255-68 (2015) doi:10.1038/nrmicro3433
  Dang H and Lovell CR. Microbial Surface Colonization and Biofilm Development in Marine Environments. Microbiol Mol Biol Rev 80:91-138 (2016) doi:10.1128/MMBR.00037-15
  Hengge R. Principles of c-di-GMP signalling in bacteria. Nat Rev Microbiol 7:263-73 (2009) doi:10.1038/nrmicro2109
  Liang ZX. The expanding roles of c-di-GMP in the biosynthesis of exopolysaccharides and secondary metabolites. Nat Prod Rep 32:663-83 (2015) doi:10.1039/c4np00086b
  Sandkvist M et al. General secretion pathway (eps) genes required for toxin secretion and outer membrane biogenesis in Vibrio cholerae. J Bacteriol 179:6994-7003 (1997) PMID:9371445
  Lenz DH et al. CsrA and three redundant small RNAs regulate quorum sensing in Vibrio cholerae. Mol Microbiol 58:1186-202 (2005) doi:10.1111/j.1365-2958.2005.04902.x
  Houot L and Watnick PI. A novel role for enzyme I of the Vibrio cholerae phosphoenolpyruvate phosphotransferase system in regulation of growth in a biofilm. J Bacteriol 190:311-20 (2008) doi:10.1128/JB.01410-07
  Liang W et al. The cyclic AMP receptor protein modulates colonial morphology in Vibrio cholerae. Appl Environ Microbiol 73:7482-7 (2007) doi:10.1128/AEM.01564-07
  Lenz DH and Bassler BL. The small nucleoid protein Fis is involved in Vibrio cholerae quorum sensing. Mol Microbiol 63:859-71 (2007) doi:10.1111/j.1365-2958.2006.05545.x
  PubMed ids linked to this entry: 16262799, 17181781, 17921282, 17981973, 19287449, 25666534, 25895940, 26700108, 9371445
